SynGO synapse annotation of Trappc4
GO-CAM causal activity model. Organism: Mus musculus.
Rationale: "Immunogold labeling for synbindin was concentrated at asymmetric synapses (Fig. 10, A-D). Labeling was seen on both pre- and postsynaptic membranes, but the majority of the labeling was on the postsynaptic side in close association with postsynaptic membranes." "Note that the highest concentrations of gold particles coincide with the postsynaptic membrane and PSD." "Immunogold labeling demonstrated that synbindin is also associated with membrane-bound compartments within neurons (Fig. 10, H-J). Consistent with the light microscopic findings (Fig. 7), immunogold labeling for synbindin was observed in the soma and dendritic shafts of cortical neurons. In these sites, labeling was associated predominantly with various cisterns and vesicles. Dense labeling was observed on the Golgi apparatus (Fig. 10H and Fig. I) and unidentified vesicles in the dendritic shaft (Fig. 10 J). Membrane compartments within dendritic spines were also labeled (Fig. 10 A, arrow). These observations demonstrate that synbindin is indeed associated with intracellular cisterns and vesicles, supporting the notion that synbindin is involved in vesicular transport and membrane trafficking in dendrites." "Thus, these immunoelectron microscopy results indicate that synbindin is localized in two distinct subcellular structures in neurons: (1) synapses (mainly postsynaptic membranes and PSD) and (2) intracellular membrane cisterns.". Experimental description: "To determine the precise intracellular localization of synbindin in vivo, we performed immunogold electron microscopy in the adult mouse cerebral cortex" "Two polyclonal antibodies against mouse synbindin were generated for this study. Rabbit anti-synbindin peptide antibody was raised against a synthetic peptide acetyl-CELFDQNLKLALELAEKV-amide (corresponding to amino acids 195-213 of mouse synbindin) and affinity-purified on amino-link/agarose beads coupled with the synthetic peptide (Quality Controlled Biochemicals). The other polyclonal antibody (No. 157) was raised against the bacterially produced recombinant synbindin protein released from GST-synbindin fusion protein by proteolytic cleavage and affinity-purified using synbindin-GST fusion protein coupled to glutathione-agarose."
Gene products: Trappc4

Annotated activities:
1. activity of Trappc4 [electron microscopy, immunodetection assay: PMID 11018053]
   occurs in: postsynaptic density membrane (part of cerebral cortex) [PMID 11018053]